Decrease, 11β-Hydroxysteroid dehydrogenase type 2 activity
Key event 2409, AOP-Wiki

Level of organisation: Molecular
Taxa (evidence): Homo sapiens, Mus musculus, Rattus norvegicus, mammals
Life stages: Adults
Sex: Unspecific

Part of:
- Decreased 11β-Hydroxysteroid dehydrogenase type 2 activity leading to MASLD progression via insulin resistance-associated mitochondrial dysfunction (AOP 630, as molecular initiating event)